iYali: Histidine metabolism
Organism: Yarrowia lipolytica
9 reactions and 6 genes.

1. ATP phosphoribosyltransferase (y000225), EC 2.4.2.17
   ATP + PRPP -> 5-phosphoribosyl-ATP + diphosphate  (cytoplasm)
   Genes: YALI0C05170g
   KEGG R01071
   Note: Reaction included due to bidirectional BLAST with S. cerevisiae gene, added by getModelFromHomology

2. phosphoribosyl-ATP pyrophosphatase (y000910), EC 1.1.1.23, 3.5.4.19, 3.6.1.31
   5-phosphoribosyl-ATP + H2O -> 1-(5-phosphoribosyl)-5'-AMP + diphosphate + H+  (cytoplasm)
   Genes: YALI0A15950g
   KEGG R04035
   Note: Reaction included due to bidirectional BLAST with S. cerevisiae gene, added by getModelFromHomology

3. phosphoribosyl-AMP cyclohydrolase (y000909), EC 1.1.1.23, 3.5.4.19, 3.6.1.31
   1-(5-phosphoribosyl)-5'-AMP + H2O -> 1-(5-phospho-D-ribosyl)-5-[(5-phospho-D-ribosylamino)methylideneamino]imidazole-4-carboxamide  (cytoplasm)
   Genes: YALI0A15950g
   Evidence: PMID 7049842
   KEGG R04037
   Note: Reaction included due to bidirectional BLAST with S. cerevisiae gene, added by getModelFromHomology

4. 1-(5-phosphoribosyl)-5-[(5-phosphoribosylamino)methylideneamino)imidazole-4-carboxamide isomerase (y000007), EC 5.3.1.16
   1-(5-phospho-D-ribosyl)-5-[(5-phospho-D-ribosylamino)methylideneamino]imidazole-4-carboxamide -> 5-[(5-phospho-1-deoxy-D-ribulos-1-ylamino)methylideneamino]-1-(5-phospho-D-ribosyl)imidazole-4-carboxamide  (cytoplasm)
   Genes: YALI0F05192g
   KEGG R04640
   Note: Reaction included due to orthology and bidirectional BLAST with S. cerevisiae gene, added by getModelFromHomology

5. Imidazole-glycerol-3-phosphate synthase (y000563), EC 2.4.2.-, 4.1.3.-
   5-[(5-phospho-1-deoxy-D-ribulos-1-ylamino)methylideneamino]-1-(5-phospho-D-ribosyl)imidazole-4-carboxamide + L-glutamine -> AICAR + D-erythro-1-(imidazol-4-yl)glycerol 3-phosphate + H+ + L-glutamate  (cytoplasm)
   Genes: YALI0C07128g
   KEGG R04558
   Note: Reaction included due to orthology and bidirectional BLAST with S. cerevisiae gene, added by getModelFromHomology

6. imidazoleglycerol-phosphate dehydratase (y000564), EC 4.2.1.19
   D-erythro-1-(imidazol-4-yl)glycerol 3-phosphate -> 3-(imidazol-4-yl)-2-oxopropyl dihydrogen phosphate + H2O  (cytoplasm)
   Genes: YALI0E33957g
   KEGG R03457
   Note: Reaction included due to orthology and bidirectional BLAST with S. cerevisiae gene, added by getModelFromHomology

7. histidinol-phosphatase (y000537), EC 3.1.3.15
   H2O + L-histidinol phosphate -> L-histidinol + phosphate  (cytoplasm)
   Genes: YALI0E05049g
   KEGG R03013
   Note: Identified by MENECO to produce biomass components

8. histidinol dehydrogenase (y000536), EC 1.1.1.23, 3.5.4.19, 3.6.1.31
   H2O + L-histidinol + 2 NAD -> 3 H+ + L-histidine + 2 NADH  (cytoplasm)
   Genes: YALI0A15950g
   KEGG R01158
   Note: Reaction included due to bidirectional BLAST with S. cerevisiae gene, added by getModelFromHomology

9. raffinose invertase (y004042), EC 5.3.1.16
   raffinose -> D-fructose + melibiose  (extracellular)
   Genes: YALI0F05192g
   Evidence: PMID 4967422
   Note: Reaction included due to orthology and bidirectional BLAST with S. cerevisiae gene, added by getModelFromHomology

Genes: YALI0F05192g, YALI0C05170g, YALI0A15950g, YALI0E05049g, YALI0C07128g, YALI0E33957g